Fatty Acid, Biosynthesis in Pseudomonas putida KT2440
Subsystem of iJN1463, a genome-scale metabolic model of Pseudomonas putida KT2440. It holds 75 reactions and 25 genes.

reaction | equation | compartment | EC | gene rule | PMID
Cyclopropane fatty acid synthase (Phosphatidylethanolamine, n-C18:0) | 2 S-Adenosyl-L-methionine + Phosphatidylethanolamine (dioctadec-11-enoyl, n-C18:1) → 2 S-Adenosyl-L-homocysteine + Cyclopropane phosphatidylethanolamine (dioctadec-11,12-cyclo-anoyl, n-C18:0 cyclo) + 2 H+ | cytosol | 2.1.1.79 | cfa [PP_2734] | -
Cyclopropane fatty acid synthase (Phosphatidylglycerol, n-C18:0) | 2 S-Adenosyl-L-methionine + Phosphatidylglycerol (dioctadec-11-enoyl, n-C18:1) → 2 S-Adenosyl-L-homocysteine + Cyclopropane phosphatidylglycerol (dioctadec-11,12-cyclo-anoyl, n-C18:0 cyclo) + 2 H+ | cytosol | 2.1.1.79 | cfa [PP_2734] | -
Esterified fatty acid cistrans isomerase  pe161 | Phosphatidylethanolamine (dihexadec-9enoyl, n-C16:1) ⇌ Phosphatidylethanolamine dihexadec 9E enoyl n C161 trans | periplasm | - | cti [PP_2376] | -
Esterified fatty acid cistrans isomerase  pe181 | Phosphatidylethanolamine (dioctadec-11-enoyl, n-C18:1) ⇌ Phosphatidylethanolamine dioctadec 11E enoyl n C181 trans | periplasm | - | cti [PP_2376] | -
Esterified fatty acid cistrans isomerase  pg161 | Phosphatidylglycerol (dihexadec-9-enoyl, n-C16:1) ⇌ Phosphatidylglycerol dihexadec 9E enoyl n C161 trans | periplasm | - | cti [PP_2376] | -
Esterified fatty acid cistrans isomerase  pg181 | Phosphatidylglycerol (dioctadec-11-enoyl, n-C18:1) ⇌ Phosphatidylglycerol dioctadec 11E enoyl n C181 trans | periplasm | - | cti [PP_2376] | -
Esterified fatty acid cistrans isomerase  clpn161 | Cardiolipin (tetrahexadec-9-enoyl, n-C16:1) ⇌ Cardiolipin tetrahexadec 9E enoyl n C161 trans | periplasm | - | cti [PP_2376] | -
Esterified fatty acid cistrans isomerase  clpn181 | Cardiolipin (tetraoctadec-11-enoyl, n-C18:1) ⇌ Cardiolipin tetraoctadec 11E enoyl n C181 trans | periplasm | - | cti [PP_2376] | -
Acetyl-CoA carboxylase | Acetyl-CoA + ATP + Bicarbonate → ADP + H+ + Malonyl CoA + Phosphate | cytosol | 6.4.1.2 | accA [PP_1607] and accB [PP_0559] and accC [PP_0558] and accD [PP_1996] | -
Malonyl-CoA-ACP transacylase | Acyl carrier protein + Malonyl CoA ⇌ Coenzyme A + Malonyl-[acyl-carrier protein] | cytosol | 2.3.1.85, 2.3.1.86, 2.3.1.0, 2.3.1.39, 2.3.1.- | acpP [PP_1915] and fabD [PP_1913] | -
Beta-ketoacyl-ACP synthase | Acetyl-ACP + H+ + Malonyl-[acyl-carrier protein] → Acyl carrier protein + Acetoacetyl-ACP + CO2 | cytosol | 2.3.1.180, 2.3.1.85, 2.3.1.86, 2.3.1.179, 2.3.1.-, 2.3.1.41 | fabB [PP_4175] | -
Acetyl-CoA ACP transacylase | Acyl carrier protein + Acetyl-CoA ⇌ Acetyl-ACP + Coenzyme A | cytosol | 2.3.1.180, 2.3.1.85, 2.3.1.86, 2.3.1.179, 2.3.1.-, 2.3.1.38, 2.3.1.41 | acpP [PP_1915] and fabB [PP_4175] | -
3-oxoacyl-[acyl-carrier-protein] reductase (n-C4:0) | Acetoacetyl-ACP + H+ + Nicotinamide adenine dinucleotide phosphate - reduced ⇌ (3R)-3-Hydroxyacyl-[acyl-carrier protein] + Nicotinamide adenine dinucleotide phosphate | cytosol | 1.1.1.100 | fabG [PP_1914] | -
3-hydroxyacyl-[acyl-carrier-protein] dehydratase (n-C4:0) | (3R)-3-Hydroxyacyl-[acyl-carrier protein] → But-2-enoyl-[acyl-carrier protein] + H2O | cytosol | 4.2.1.58 | fabZ [PP_1602] or fabA [PP_4174] | -
Enoyl-[acyl-carrier-protein] reductase (NADPH) (n-C4:0) | But-2-enoyl-[acyl-carrier protein] + H+ + Nicotinamide adenine dinucleotide phosphate - reduced → Butyryl-ACP (n-C4:0ACP) + Nicotinamide adenine dinucleotide phosphate | cytosol | 2.3.1.86 | - | -
3-oxoacyl-[acyl-carrier-protein] synthase (n-C6:0) | Butyryl-ACP (n-C4:0ACP) + H+ + Malonyl-[acyl-carrier protein] → 3-Oxohexanoyl-[acyl-carrier protein] + Acyl carrier protein + CO2 | cytosol | 2.3.1.86 | fabF [PP_1916] or fabB [PP_4175] or PP_3303 | -
3-oxoacyl-[acyl-carrier-protein] reductase (n-C6:0) | 3-Oxohexanoyl-[acyl-carrier protein] + H+ + Nicotinamide adenine dinucleotide phosphate - reduced ⇌ (R)-3-Hydroxyhexanoyl-[acyl-carrier protein] + Nicotinamide adenine dinucleotide phosphate | cytosol | 2.3.1.86, 2.3.1.-, 2.3.1.85, 1.1.1.100 | fabG [PP_1914] | -
3-hydroxyacyl-[acyl-carrier-protein] dehydratase (n-C6:0) | (R)-3-Hydroxyhexanoyl-[acyl-carrier protein] → H2O + Trans-Hex-2-enoyl-[acyl-carrier protein] | cytosol | 2.3.1.85, 4.2.1.58, 2.3.1.86, 4.2.1.59, 2.3.1.- | fabA [PP_4174] or fabZ [PP_1602] | -
Enoyl-[acyl-carrier-protein] reductase (NADPH) (n-C6:0) | H+ + Nicotinamide adenine dinucleotide phosphate - reduced + Trans-Hex-2-enoyl-[acyl-carrier protein] → Hexanoyl-ACP (n-C6:0ACP) + Nicotinamide adenine dinucleotide phosphate | cytosol | 2.3.1.86 | - | -
3-oxoacyl-[acyl-carrier-protein] synthase (n-C8:0) | H+ + Hexanoyl-ACP (n-C6:0ACP) + Malonyl-[acyl-carrier protein] → 3-Oxooctanoyl-[acyl-carrier protein] + Acyl carrier protein + CO2 | cytosol | 2.3.1.86 | fabF [PP_1916] or fabB [PP_4175] or PP_3303 | -
3-oxoacyl-[acyl-carrier-protein] reductase (n-C8:0) | 3-Oxooctanoyl-[acyl-carrier protein] + H+ + Nicotinamide adenine dinucleotide phosphate - reduced ⇌ (R)-3-Hydroxyoctanoyl-[acyl-carrier protein] + Nicotinamide adenine dinucleotide phosphate | cytosol | 2.3.1.86, 2.3.1.-, 2.3.1.85, 1.1.1.100 | fabG [PP_1914] | -
3-hydroxyacyl-[acyl-carrier-protein] dehydratase (n-C8:0) | (R)-3-Hydroxyoctanoyl-[acyl-carrier protein] → H2O + Trans-Oct-2-enoyl-[acyl-carrier protein] | cytosol | 2.3.1.85, 4.2.1.58, 2.3.1.86, 4.2.1.61, 4.2.1.59, 2.3.1.- | fabZ [PP_1602] or fabA [PP_4174] | -
Enoyl-[acyl-carrier-protein] reductase (NADPH) (n-C8:0) | H+ + Nicotinamide adenine dinucleotide phosphate - reduced + Trans-Oct-2-enoyl-[acyl-carrier protein] → Nicotinamide adenine dinucleotide phosphate + Octanoyl-ACP (n-C8:0ACP) | cytosol | 2.3.1.86 | - | -
Fatty-acyl-ACP hydrolase | H2O + Octanoyl-ACP (n-C8:0ACP) → Acyl carrier protein + H+ + Octanoate (n-C8:0) | cytosol | 3.1.2.21 | PP_0922 | -
3-oxoacyl-[acyl-carrier-protein] synthase (n-C10:0) | H+ + Malonyl-[acyl-carrier protein] + Octanoyl-ACP (n-C8:0ACP) → 3-Oxodecanoyl-[acyl-carrier protein] + Acyl carrier protein + CO2 | cytosol | 2.3.1.86 | fabF [PP_1916] or fabB [PP_4175] or PP_3303 | -
3-oxoacyl-[acyl-carrier-protein] reductase (n-C10:0) | 3-Oxodecanoyl-[acyl-carrier protein] + H+ + Nicotinamide adenine dinucleotide phosphate - reduced ⇌ (R)-3-Hydroxydecanoyl-[acyl-carrier protein] + Nicotinamide adenine dinucleotide phosphate | cytosol | 2.3.1.86, 2.3.1.-, 2.3.1.85, 1.1.1.100 | fabG [PP_1914] | -
3-hydroxyacyl-[acyl-carrier-protein] dehydratase (n-C10:0) | (R)-3-Hydroxydecanoyl-[acyl-carrier protein] → H2O + Trans-Dec-2-enoyl-[acyl-carrier protein] | cytosol | 2.3.1.85, 4.2.1.58, 4.2.1.60, 2.3.1.86, 4.2.1.61, 4.2.1.59, 2.3.1.- | fabZ [PP_1602] or fabA [PP_4174] | -
Trans-2-decenoyl-ACP isomerase | Trans-Dec-2-enoyl-[acyl-carrier protein] ⇌ Cis-dec-3-enoyl-[acyl-carrier protein] (n-C10:1) | cytosol | - | fabA [PP_4174] | -
3-oxoacyl-[acyl-carrier-protein] synthase (n-C12:1) | Cis-dec-3-enoyl-[acyl-carrier protein] (n-C10:1) + H+ + Malonyl-[acyl-carrier protein] → 3-oxo-cis-dodec-5-enoyl-[acyl-carrier protein] + Acyl carrier protein + CO2 | cytosol | 2.3.1.41 | fabB [PP_4175] | -
3-oxoacyl-[acyl-carrier-protein] reductase (n-C12:1) | 3-oxo-cis-dodec-5-enoyl-[acyl-carrier protein] + H+ + Nicotinamide adenine dinucleotide phosphate - reduced → (R)-3-hydroxy-cis-dodec-5-enoyl-[acyl-carrier protein] + Nicotinamide adenine dinucleotide phosphate | cytosol | 1.1.1.100 | fabG [PP_1914] | -
3-hydroxyacyl-[acyl-carrier-protein] dehydratase (n-C12:1) | (R)-3-hydroxy-cis-dodec-5-enoyl-[acyl-carrier protein] → H2O + Trans-3-cis-5-dodecenoyl-[acyl-carrier protein] | cytosol | 4.2.1.61 | fabA [PP_4174] or fabZ [PP_1602] | -
Enoyl-[acyl-carrier-protein] reductase (NADH) (n-C12:1) | H+ + Nicotinamide adenine dinucleotide - reduced + Trans-3-cis-5-dodecenoyl-[acyl-carrier protein] → Cis-dodec-5-enoyl-[acyl-carrier protein] (n-C12:1) + Nicotinamide adenine dinucleotide | cytosol | 1.3.1.9 | PP_4635 | -
3-oxoacyl-[acyl-carrier-protein] synthase (n-C14:1) | Cis-dodec-5-enoyl-[acyl-carrier protein] (n-C12:1) + H+ + Malonyl-[acyl-carrier protein] → 3-oxo-cis-myristol-7-eoyl-[acyl-carrier protein] + Acyl carrier protein + CO2 | cytosol | 2.3.1.41 | fabB [PP_4175] | -
3-oxoacyl-[acyl-carrier-protein] reductase (n-C14:1) | 3-oxo-cis-myristol-7-eoyl-[acyl-carrier protein] + H+ + Nicotinamide adenine dinucleotide phosphate - reduced → (R)-3-hydroxy-cis-myristol-7-eoyl-[acyl-carrier protein] + Nicotinamide adenine dinucleotide phosphate | cytosol | 1.1.1.100 | fabG [PP_1914] | -
3-hydroxyacyl-[acyl-carrier-protein] dehydratase (n-C14:1) | (R)-3-hydroxy-cis-myristol-7-eoyl-[acyl-carrier protein] → H2O + Trans-3-cis-7-myristoleoyl-[acyl-carrier protein] | cytosol | 4.2.1.61 | fabA [PP_4174] or fabZ [PP_1602] | -
Enoyl-[acyl-carrier-protein] reductase (NADPH) (n-C14:1) | H+ + Nicotinamide adenine dinucleotide phosphate - reduced + Trans-3-cis-7-myristoleoyl-[acyl-carrier protein] → Nicotinamide adenine dinucleotide phosphate + Cis-tetradec-7-enoyl-[acyl-carrier protein] (n-C14:1) | cytosol | 1.3.1.10 | - | -
Fatty-acyl-ACP hydrolase | H2O + Cis-tetradec-7-enoyl-[acyl-carrier protein] (n-C14:1) → Acyl carrier protein + H+ + Tetradecenoate (n-C14:1) | cytosol | 3.1.2.14 | PP_0922 | -
3-oxoacyl-[acyl-carrier-protein] synthase (n-C16:1) | H+ + Malonyl-[acyl-carrier protein] + Cis-tetradec-7-enoyl-[acyl-carrier protein] (n-C14:1) → 3-oxo-cis-palm-9-eoyl-[acyl-carrier protein] + Acyl carrier protein + CO2 | cytosol | 2.3.1.41 | fabB [PP_4175] | -
3-oxoacyl-[acyl-carrier-protein] reductase (n-C16:1) | 3-oxo-cis-palm-9-eoyl-[acyl-carrier protein] + H+ + Nicotinamide adenine dinucleotide phosphate - reduced → (R)-3-hydroxy-cis-palm-9-eoyl-[acyl-carrier protein] + Nicotinamide adenine dinucleotide phosphate | cytosol | 1.1.1.100 | fabG [PP_1914] | -
3-hydroxyacyl-[acyl-carrier-protein] dehydratase (n-C16:1) | (R)-3-hydroxy-cis-palm-9-eoyl-[acyl-carrier protein] → H2O + Trans-3-cis-9-palmitoleoyl-[acyl-carrier protein] | cytosol | 4.2.1.61 | fabA [PP_4174] or fabZ [PP_1602] | -
Enoyl-[acyl-carrier-protein] reductase (NADPH) (n-C16:1) | H+ + Nicotinamide adenine dinucleotide phosphate - reduced + Trans-3-cis-9-palmitoleoyl-[acyl-carrier protein] → Cis-hexadec-9-enoyl-[acyl-carrier protein] (n-C16:1) + Nicotinamide adenine dinucleotide phosphate | cytosol | 1.3.1.10 | - | -
Fatty-acyl-ACP hydrolase | H2O + Cis-hexadec-9-enoyl-[acyl-carrier protein] (n-C16:1) → Acyl carrier protein + H+ + Hexadecenoate (n-C16:1) | cytosol | 3.1.2.14 | PP_0922 | -
3-oxoacyl-[acyl-carrier-protein] synthase (n-C18:1) | H+ + Cis-hexadec-9-enoyl-[acyl-carrier protein] (n-C16:1) + Malonyl-[acyl-carrier protein] → 3-oxo-cis-vacc-11-enoyl-[acyl-carrier protein] + Acyl carrier protein + CO2 | cytosol | 2.3.1.179 | fabB [PP_4175] | -
3-oxoacyl-[acyl-carrier-protein] reductase (n-C18:1) | 3-oxo-cis-vacc-11-enoyl-[acyl-carrier protein] + H+ + Nicotinamide adenine dinucleotide phosphate - reduced → (R)-3-hydroxy-cis-vacc-11-enoyl-[acyl-carrier protein] + Nicotinamide adenine dinucleotide phosphate | cytosol | 1.1.1.100 | fabG [PP_1914] | -
3-hydroxyacyl-[acyl-carrier-protein] dehydratase (n-C18:1) | (R)-3-hydroxy-cis-vacc-11-enoyl-[acyl-carrier protein] → H2O + Trans-3-cis-11-vacceoyl-[acyl-carrier protein] | cytosol | 4.2.1.61 | fabZ [PP_1602] or fabA [PP_4174] | -
Enoyl-[acyl-carrier-protein] reductase (NADPH) (n-C18:1) | H+ + Nicotinamide adenine dinucleotide phosphate - reduced + Trans-3-cis-11-vacceoyl-[acyl-carrier protein] → Nicotinamide adenine dinucleotide phosphate + Cis-octadec-11-enoyl-[acyl-carrier protein] (n-C18:1) | cytosol | 1.3.1.10 | - | -
Enoyl-[acyl-carrier-protein] reductase (NADPH) (n-C12:1) | H+ + Nicotinamide adenine dinucleotide phosphate - reduced + Trans-3-cis-5-dodecenoyl-[acyl-carrier protein] → Cis-dodec-5-enoyl-[acyl-carrier protein] (n-C12:1) + Nicotinamide adenine dinucleotide phosphate | cytosol | 1.3.1.10 | - | -
Enoyl-[acyl-carrier-protein] reductase (NADPH) (n-C10:0) | H+ + Nicotinamide adenine dinucleotide phosphate - reduced + Trans-Dec-2-enoyl-[acyl-carrier protein] → Decanoyl-ACP (n-C10:0ACP) + Nicotinamide adenine dinucleotide phosphate | cytosol | 2.3.1.86 | - | -
Fatty-acyl-ACP hydrolase | Decanoyl-ACP (n-C10:0ACP) + H2O → Acyl carrier protein + Decanoate (n-C10:0) + H+ | cytosol | 3.1.2.21 | PP_0922 | -
Butyrate Coenzyme A Ligase | ATP + Coenzyme A + Decanoate (n-C10:0) → AMP + Decanoyl-CoA (n-C10:0CoA) + Diphosphate | cytosol | - | PP_0763 or PP_3553 or pvdL [PP_4243] or fadD-I [PP_4549] or fadD-II [PP_4550] | -
3-oxoacyl-[acyl-carrier-protein] synthase (n-C12:0) | Decanoyl-ACP (n-C10:0ACP) + H+ + Malonyl-[acyl-carrier protein] → 3-Oxododecanoyl-[acyl-carrier protein] + Acyl carrier protein + CO2 | cytosol | 2.3.1.86 | fabF [PP_1916] or fabB [PP_4175] or PP_3303 | -
3-oxoacyl-[acyl-carrier-protein] reductase (n-C12:0) | 3-Oxododecanoyl-[acyl-carrier protein] + H+ + Nicotinamide adenine dinucleotide phosphate - reduced ⇌ (R)-3-Hydroxydodecanoyl-[acyl-carrier protein] + Nicotinamide adenine dinucleotide phosphate | cytosol | 2.3.1.86, 2.3.1.-, 2.3.1.85, 1.1.1.100 | fabG [PP_1914] | -
3-hydroxyacyl-[acyl-carrier-protein] dehydratase (n-C12:0) | (R)-3-Hydroxydodecanoyl-[acyl-carrier protein] → H2O + Trans-Dodec-2-enoyl-[acyl-carrier protein] | cytosol | 2.3.1.85, 4.2.1.58, 4.2.1.60, 2.3.1.86, 4.2.1.61, 4.2.1.59, 2.3.1.- | fabA [PP_4174] or fabZ [PP_1602] | -
Enoyl-[acyl-carrier-protein] reductase (NADPH) (n-C12:0) | H+ + Nicotinamide adenine dinucleotide phosphate - reduced + Trans-Dodec-2-enoyl-[acyl-carrier protein] → Dodecanoyl-ACP (n-C12:0ACP) + Nicotinamide adenine dinucleotide phosphate | cytosol | 2.3.1.86 | - | -
Fatty-acyl-ACP hydrolase | Dodecanoyl-ACP (n-C12:0ACP) + H2O → Acyl carrier protein + Dodecanoate (n-C12:0) + H+ | cytosol | 3.1.2.21 | PP_0922 | -
3-oxoacyl-[acyl-carrier-protein] synthase (n-C14:0) | Dodecanoyl-ACP (n-C12:0ACP) + H+ + Malonyl-[acyl-carrier protein] → 3-Oxotetradecanoyl-[acyl-carrier protein] + Acyl carrier protein + CO2 | cytosol | 2.3.1.86 | fabF [PP_1916] or fabB [PP_4175] or PP_3303 | -
3-oxoacyl-[acyl-carrier-protein] reductase (n-C14:0) | 3-Oxotetradecanoyl-[acyl-carrier protein] + H+ + Nicotinamide adenine dinucleotide phosphate - reduced ⇌ (R)-3-Hydroxytetradecanoyl-[acyl-carrier protein] + Nicotinamide adenine dinucleotide phosphate | cytosol | 2.3.1.86, 2.3.1.-, 2.3.1.85, 1.1.1.100 | fabG [PP_1914] | -
3-hydroxyacyl-[acyl-carrier-protein] dehydratase (n-C14:0) | (R)-3-Hydroxytetradecanoyl-[acyl-carrier protein] → H2O + Trans-Tetradec-2-enoyl-[acyl-carrier protein] | cytosol | 2.3.1.85, 2.3.1.86, 4.2.1.61, 4.2.1.59, 2.3.1.- | fabZ [PP_1602] or fabA [PP_4174] | -
Enoyl-[acyl-carrier-protein] reductase (NADPH) (n-C14:0) | H+ + Nicotinamide adenine dinucleotide phosphate - reduced + Trans-Tetradec-2-enoyl-[acyl-carrier protein] → Myristoyl-ACP (n-C14:0ACP) + Nicotinamide adenine dinucleotide phosphate | cytosol | 2.3.1.86 | - | -
Fatty-acyl-ACP hydrolase | H2O + Myristoyl-ACP (n-C14:0ACP) → Acyl carrier protein + H+ + Tetradecanoate (n-C14:0) | cytosol | 3.1.2.14 | PP_0922 | -
3-oxoacyl-[acyl-carrier-protein] synthase (n-C16:0) | H+ + Malonyl-[acyl-carrier protein] + Myristoyl-ACP (n-C14:0ACP) → 3-Oxohexadecanoyl-[acyl-carrier protein] + Acyl carrier protein + CO2 | cytosol | 2.3.1.86 | fabF [PP_1916] or fabB [PP_4175] or PP_3303 | -
3-oxoacyl-[acyl-carrier-protein] reductase (n-C16:0) | 3-Oxohexadecanoyl-[acyl-carrier protein] + H+ + Nicotinamide adenine dinucleotide phosphate - reduced ⇌ R-3-hydroxypalmitoyl-[acyl-carrier protein] + Nicotinamide adenine dinucleotide phosphate | cytosol | 2.3.1.86, 2.3.1.-, 2.3.1.85, 1.1.1.100 | fabG [PP_1914] | -
3-hydroxyacyl-[acyl-carrier-protein] dehydratase (n-C16:0) | R-3-hydroxypalmitoyl-[acyl-carrier protein] → H2O + Trans-Hexadec-2-enoyl-[acyl-carrier protein] | cytosol | 2.3.1.85, 2.3.1.86, 4.2.1.61, 4.2.1.59, 2.3.1.- | fabZ [PP_1602] or fabA [PP_4174] | -
Enoyl-[acyl-carrier-protein] reductase (NADPH) (n-C16:0) | H+ + Nicotinamide adenine dinucleotide phosphate - reduced + Trans-Hexadec-2-enoyl-[acyl-carrier protein] → Nicotinamide adenine dinucleotide phosphate + Palmitoyl-ACP (n-C16:0ACP) | cytosol | 1.3.1.10 | - | -
Fatty-acyl-ACP hydrolase | H2O + Palmitoyl-ACP (n-C16:0ACP) → Acyl carrier protein + H+ + Hexadecanoate (n-C16:0) | cytosol | 3.1.2.14 | PP_0922 | -
3-oxoacyl-[acyl-carrier-protein] synthase (n-C18:0) | H+ + Malonyl-[acyl-carrier protein] + Palmitoyl-ACP (n-C16:0ACP) → 3-Oxooctadecanoyl-[acyl-carrier protein] + Acyl carrier protein + CO2 | cytosol | 2.3.1.41 | fabB [PP_4175] | -
3-oxoacyl-[acyl-carrier-protein] reductase (n-C18:0) | 3-Oxooctadecanoyl-[acyl-carrier protein] + H+ + Nicotinamide adenine dinucleotide phosphate - reduced ⇌ (R)-3-Hydroxyoctadecanoyl-[acyl-carrier protein] + Nicotinamide adenine dinucleotide phosphate | cytosol | 1.1.1.100 | fabG [PP_1914] | -
3-hydroxyacyl-[acyl-carrier-protein] dehydratase (n-C18:0) | (R)-3-Hydroxyoctadecanoyl-[acyl-carrier protein] → H2O + Trans-octadec-2-enoyl-[acyl-carrier protein] | cytosol | 4.2.1.61, 4.2.1.-, 2.3.1.- | fabZ [PP_1602] or fabA [PP_4174] | -
Enoyl-[acyl-carrier-protein] reductase (NADPH) (n-C18:0) | H+ + Nicotinamide adenine dinucleotide phosphate - reduced + Trans-octadec-2-enoyl-[acyl-carrier protein] → Nicotinamide adenine dinucleotide phosphate + Octadecanoyl-ACP (n-C18:0ACP) | cytosol | 1.3.1.10 | - | -
Beta-ketoacyl-ACP synthase (2) | Acetyl-CoA + H+ + Malonyl-[acyl-carrier protein] → Acetoacetyl-ACP + CO2 + Coenzyme A | cytosol | 2.3.1.180 | PP_4379 or PP_4545 | -
Malonyl-ACP decarboxylase | H+ + Malonyl-[acyl-carrier protein] → Acetyl-ACP + CO2 | cytosol | 4.1.1.87 | fabB [PP_4175] | -
PE160 desaturase  pe C160  pe C161d9 | 2 H+ + 2 Nicotinamide adenine dinucleotide phosphate - reduced + 2 O2 + Phosphatidylethanolamine (dihexadecanoyl, n-C16:0) → 4 H2O + 2 Nicotinamide adenine dinucleotide phosphate + Phosphatidylethanolamine (dihexadec-9enoyl, n-C16:1) | cytosol | - | desA [PP_0217] | -
Cyclopropane fatty acid synthase (Phosphatidylethanolamine, n-C16:0) | 2 S-Adenosyl-L-methionine + Phosphatidylethanolamine (dihexadec-9enoyl, n-C16:1) → 2 S-Adenosyl-L-homocysteine + Cyclopropane phosphatidylethanolamine (dihexadec-9,10-cyclo-anoyl, n-C16:0 cyclo) + 2 H+ | cytosol | 2.1.1.79 | cfa [PP_2734] or PP_5365 | -
PG160 desaturase  pg C160  pg C161d9 | 2 H+ + 2 Nicotinamide adenine dinucleotide phosphate - reduced + 2 O2 + Phosphatidylglycerol (dihexadecanoyl, n-C16:0) → 4 H2O + 2 Nicotinamide adenine dinucleotide phosphate + Phosphatidylglycerol (dihexadec-9-enoyl, n-C16:1) | cytosol | - | desA [PP_0217] | -
Cyclopropane fatty acid synthase (Phosphatidylglycerol, n-C16:0) | 2 S-Adenosyl-L-methionine + Phosphatidylglycerol (dihexadec-9-enoyl, n-C16:1) → 2 S-Adenosyl-L-homocysteine + Cyclopropane phosphatidylglycerol (dihexadec-9,10-cyclo-anoyl, n-C16:0 cyclo) + 2 H+ | cytosol | 2.1.1.79 | cfa [PP_2734] or PP_5365 | -

Genes: fabZ, fabA, acpP, fabB, cfa, PP_5365, PP_0922, PP_4379, PP_4545, fabD, cti, PP_4635, PP_0763, PP_3553, pvdL, fadD-I, fadD-II, accA, accB, accC, accD, desA, fabG, fabF, PP_3303